Automatic matches of the figure's words to Homo sapiens gene names (unchecked): RASA1

Caption: MEP pathway of 9 and 10 biosynthesis.
Paper: ENANTIOMERIC SYNTHESIS OF 2-C-METHYL-D-ERYTHRITOL 2, 4-CYCLODIPHOSPHATE. Prabagaran Narayanasamy, et al. Heterocycles. ;76(1):243-247. PMC2658599, Scheme 1
Pathway figure: MEP pathway of 9 and 10 biosynthesis
